Organism: Clostridium botulinum (strain 657 / Type Ba4)

Member: D-alanine--D-alanine ligase, gene ddl (CLJ_B0526), UniProt C3L065, EC 6.3.2.4
  2 D-alanine + ATP = D-alanyl-D-alanine + ADP + phosphate + H(+) [RHEA:11224]
  Cofactors: Mg(2+), Mn(2+)
  Location: Cytoplasm
  Evidence for the pathway: by sequence model
Member: UDP-N-acetylenolpyruvoylglucosamine reductase, gene murB (CLJ_B3681), UniProt C3KV11, EC 1.3.1.98
  UDP-N-acetyl-alpha-D-muramate + NADP(+) = UDP-N-acetyl-3-O-(1-carboxyvinyl)-alpha-D-glucosamine + NADPH + H(+) [RHEA:12248]
  Cofactors: FAD
  Location: Cytoplasm
  Function: Cell wall formation.
  Evidence for the pathway: by sequence model
Member: UDP-N-acetylmuramate--L-alanine ligase, gene murC (CLJ_B3878), UniProt C3KWA4, EC 6.3.2.8
  UDP-N-acetyl-alpha-D-muramate + L-alanine + ATP = UDP-N-acetyl-alpha-D-muramoyl-L-alanine + ADP + phosphate + H(+) [RHEA:23372]
  Location: Cytoplasm
  Function: Cell wall formation.
  Evidence for the pathway: by sequence model
Member: UDP-N-acetylmuramoylalanine--D-glutamate ligase, gene murD (CLJ_B3840), UniProt C3KVT7, EC 6.3.2.9
  UDP-N-acetyl-alpha-D-muramoyl-L-alanine + D-glutamate + ATP = UDP-N-acetyl-alpha-D-muramoyl-L-alanyl-D-glutamate + ADP + phosphate + H(+) [RHEA:16429]
  Location: Cytoplasm
  Function: Cell wall formation. Catalyzes the addition of glutamate to the nucleotide precursor UDP-N-acetylmuramoyl-L-alanine (UMA).
  Evidence for the pathway: by sequence model
Member: UDP-N-acetylglucosamine--N-acetylmuramyl-(pentapeptide) pyrophosphoryl-undecaprenol N-acetylglucosamine transferase, gene murG (CLJ_B2988), UniProt C3L230, EC 2.4.1.227
  di-trans,octa-cis-undecaprenyl diphospho-N-acetyl-alpha-D-muramoyl-L-alanyl-D-glutamyl-meso-2,6-diaminopimeloyl-D-alanyl-D-alanine + UDP-N-acetyl-alpha-D-glucosamine = di-trans,octa-cis-undecaprenyl diphospho-[N-acetyl-alpha-D-glucosaminyl-(1->4)]-N-acetyl-alpha-D-muramoyl-L-alanyl-D-glutamyl-meso-2,6-diaminopimeloyl-D-alanyl-D-alanine + UDP + H(+) [RHEA:31227]
  Location: Cell membrane; Peripheral membrane protein; Cytoplasmic side
  Evidence for the pathway: by sequence model
Member: Glutamate racemase, gene murI (CLJ_B3893), UniProt C3KWB8, EC 5.1.1.3
  L-glutamate = D-glutamate [RHEA:12813]
  Function: Provides the (R)-glutamate required for cell wall biosynthesis.
  Evidence for the pathway: by sequence model

Pathway: peptidoglycan biosynthesis (cell wall biogenesis) in Clostridium botulinum (strain 657 / Type Ba4).
